Curated chemical-gene interactions, Comparative Toxicogenomics Database
Organism: Rhamdia quelen

Effects on cell and tissue processes:
- [Trichlorfon results in increased lipid oxidation] which results in increased abundance of the compound, in Liver (PMID 30481498)
- [Trichlorfon results in increased lipid oxidation] which results in increased abundance of the compound, in Gills (PMID 30481498)

Compound: Thiobarbituric Acid Reactive Substances (MeSH D017392)
